A biochemical reaction

## Equation
3-Oxopropanoate + NAD+ + H2O <=> Malonate + NADH + H+

## Compounds
- H2O (C00001, H2O)
- NAD+ (C00003, C21H28N7O14P2)
- NADH (C00004, C21H29N7O14P2)
- H+ (C00080, H)
- 3-Oxopropanoate (C00222, C3H4O3)
- Malonate (C00383, C3H4O4)

## Substrate-product pairs
- NAD+ / NADH (RC00001)
- 3-Oxopropanoate / Malonate (RC00080)

## Pathways
- beta-Alanine metabolism (map00410)

Name of this reaction: 3-oxopropanoate:NAD+ oxidoreductase
KEGG reaction R01604

## Enzymes
- malonate-semialdehyde dehydrogenase (EC 1.2.1.15)

## Comment
- NADP+ (see R01607)

## Cross-references
- RHEA: 20048
